Data on one enzyme class from the literature (BRENDA) (part 14 of 21)
Reaction: colominic acid + H2O = sialic acid + lactose

Expression:
- up-regulated (enzyme activity is rapidly increased in response to neural excitation); Rattus norvegicus [Minami 2018]
- up-regulated (the enzyme activity is increased in serum of prostate cancer patients); Homo sapiens [Hata 2015]
- up-regulated (the enzyme is upregulated at late developmental stage in embryo); Oryzias latipes [Shiozaki 2014]

Localisation:
- intracellular distribution, enzyme contains a signal for internalization in form of a C-terminal tetrapeptide Y412GTL415, Y412 and L415 are essential for endocytosis of the enzyme, mechanism, targeting from lysosomal membrane to endosomes via clathrin-coated pits, enzyme pattern in AP3-deficient cells; Homo sapiens [Lukong 2001]
- cell associated; Actinomyces viscosus, Clostridium perfringens [Teufel 1989, Roggentin 1995]
- cell surface; Mus musculus, Treponema denticola, Homo sapiens [Seyrantepe 2010, Kurniyati 2013, Bonardi 2014b]
- cytosol; Rattus norvegicus, Cricetulus griseus, Homo sapiens, Aeromonas sp., Oreochromis niloticus [Miyagi 1986, Miyagi 1984, Miyagi 1993, Burg 2001, Muething 2001, Tringali 2004, Chavas 2005, Ha 2005, Magesh 2006, Li 2011a, Engibarov 2015, Chigwechokha 2014, Cross 2012, Khedri 2012, Mozzi 2012]
- cytosol (isoform NEU2); Homo sapiens [Magesh 2009]
- endoplasmic reticulum (NEU4 short); Homo sapiens [Bigi 2010]
- endosome; Homo sapiens [Lukong 2001, Bonardi 2014b]
- exosome; Homo sapiens [Paolini 2017, Hata 2015]
- extracellular; Actinomyces viscosus, Clostridium perfringens, Pseudomonas aeruginosa, Arthrobacter sialophilus, Clostridium tertium, Clostridium chauvoei, Vibrio cholerae serotype O1, Bifidobacterium bifidum [Teufel 1989, Bouwstra 1987, Schauer 1984a, Leprat 1980, Wang 1977, Grobe 1998, Heuermann 1991, Abrashev 2000, Ashida 2018]
- extracellular (the enzyme contains a 20 amino acid signal peptide); Aspergillus fumigatus [Warwas 2010]
- Golgi apparatus; Homo sapiens [Michalski 1982]
- lysosomal membrane; Homo sapiens [Magesh 2006]
- lysosome; Homo sapiens, Asterias rubens, Rattus norvegicus, Mus musculus, Oryzias latipes [Schauer 1989, Lieser 1989, Michalski 1986, Miyagi 1984, Miyagi 1993, Wang 2004, Magesh 2008, Nan 2007, Uchihara 2010, Magesh 2009, Bonten 2009, Shiozaki 2014, Bonardi 2014a]
- lysosome (major part); Homo sapiens [Lukong 2001]
- membrane; Homo sapiens, Aeromonas sp. [Lukong 2001, Engibarov 2015, Albohy 2015]
- membrane (NEU3 is able to mobilize to membrane ruffles in response to growth stimuli and activate the Rac-1 signaling by co-localization with Rac-1, leading to increased cell motility); Homo sapiens [Yamaguchi 2006]
- membrane (Neu1 is localized in the outer membrane of the nuclear envelope); Homo sapiens [Wang 2009b]
- membrane (Neu3 is localized in the inner membrane of the nuclear envelope); Homo sapiens [Wang 2009b]
- membrane (associated); Homo sapiens [Sandbhor 2011]
- membrane (associated, NEU3); Homo sapiens [Albohy 2010]
- membrane (outer mitochondrial membrane, NEU4 long); Homo sapiens [Bigi 2010]
- microsome; Homo sapiens [Michalski 1986]
- mitochondrial membrane; Homo sapiens [Magesh 2006]
- mitochondrial membrane (outer mitochondrial membrane); Homo sapiens [Bigi 2013]
- mitochondrion; Homo sapiens, Oryzias latipes [Hasegawa 2007, Magesh 2009, Shiozaki 2014]
- nucleus; Homo sapiens [Michalski 1986, Cross 2012]
- perinuclear region; Homo sapiens [Cross 2012]
- periplasm; Corynebacterium diphtheriae [Kim 2010]
- plasma membrane; Homo sapiens, Trypanosoma cruzi, Oryctolagus cuniculus, Bos taurus, Sus scrofa, Rattus norvegicus, Mus musculus, Avian orthoavulavirus 1, Trypanosoma evansi, Oreochromis niloticus [Lieser 1989, Harth 1987, Waters 1994, Chen 1994, Hata 1998, Kobayashi 2000, Miyagi 1993, Wang 2004, Ferreira 2004, Nok 2003b, Magesh 2006, Chigwechokha 2014, Cross 2012, Paolini 2017]
- plasma membrane (T-lymphocyte surface, minor part); Homo sapiens [Lukong 2001]
- plasma membrane (associated, cell-surface location); Mus musculus [Papini 2004]
- plasma membrane (asssociated); Homo sapiens [Yoshizumi 2007]
- plasma membrane (isoform NEU3); Homo sapiens [Magesh 2009]
- soluble; Aeromonas sp. [Engibarov 2015]
- viral envelope; Porcine orthorubulavirus [Cuevas-Romero 2016]

Source tissue:
- cultivation in Vero and MDCK cells; influenza B virus [Katinger 2004a]
- tissue distribution of the 3 isozymes, Neu-1 is ubiquitously expressed at higher level, except for neutrophils; Homo sapiens [Wang 2004]
- tissue distribution of the 3 isozymes, Neu-1 is ubiquitously expressed at higher level, except for skeletal muscle; Mus musculus [Wang 2004]
- A-431 cell; Homo sapiens [Yamaguchi 2006]
- aorta (aortic smooth muscle); Homo sapiens [Hinek 2008]
- blood; Homo sapiens [Piagnerelli 2009]
- blood plasma; Homo sapiens [Aksenov 2007]
- bloodstream form; Trypanosoma vivax [Buratai 2006]
- brain; Homo sapiens, Rattus norvegicus, Sus scrofa, Bos taurus [Meyer 1981, Ray 1977, Tallman J.F.; Brady 1973, Miyagi 1999, Hata 1998]
- brain (highest expression); Oryzias latipes [Shiozaki 2014]
- brain (significant expression of isoform Neu3a); Oreochromis niloticus [Chigwechokha 2014]
- brain (significant expression of isoform Neu3e); Oreochromis niloticus [Chigwechokha 2014]
- C2C12 cell (isoform Neu3 plays a key role in skeletal muscle differentiation by strictly modulating the ganglioside content of adjacent cells, with special regard to GM3); Mus musculus [Anastasia 2008]
- CHO cell; Cricetulus griseus [Burg 2001, Muething 2001]
- colon; Homo sapiens [Martinez-Zorzano 1996]
- commercial preparation; Clostridium perfringens [Kuroiwa 2009]
- embryo; Oryzias latipes [Shiozaki 2014]
- erythrocyte; Oryctolagus cuniculus, Rattus norvegicus [Chen 1994, Sagawa 1990]
- eye (significant expression of isoform Neu3d); Oreochromis niloticus [Chigwechokha 2014]
- fibroblast; Homo sapiens [Lieser 1989, Thomas 1979]
- heart; Homo sapiens [Wang 2004]
- heart (low expression of Neu-2); Mus musculus [Wang 2004]
- heart (significant expression of isoform Neu3d); Oreochromis niloticus [Chigwechokha 2014]
- HEK-293E cell; Homo sapiens [Hunter 2018]
- HeLa cell; Homo sapiens [Yamaguchi 2006, Paolini 2017]
- hepatopancreas; Crassostrea virginica [Inoue 2001]
- hippocampus; Rattus norvegicus [Minami 2018]
- HL-60 cell; Homo sapiens [Gadhoum 2008]
- HMEC-1 cell; Homo sapiens [Cross 2012]
- HMVEC cell; Homo sapiens [Cross 2012]
- HPAEC cell; Homo sapiens [Cross 2012]
- intestinal mucosa; Homo sapiens [Ray 1977]
- K-562 cell; Homo sapiens [Ha 2004, Jin 2008]
- kidney; Rattus norvegicus, Homo sapiens, Sus scrofa, Oryctolagus cuniculus, Mus musculus [Baricos 1986, Michalski 1982, Ray 1977, Tuppy 1968, Wang 2004, Seyrantepe 2010]
- kidney (low expression of Neu-2); Homo sapiens [Wang 2004]
- L6E9 cell (myoblast cell. Isoform Neu2 mRNA and enzymatic activity are significantly increased in hypertrophic myofibers. Constitutive activation of AKT or Igf-1 treatment as well as treatment with vasopressin or trichostatin results in rise in Neu2 activity. Myofiber atrophy obtained by dexamethasone treatment or starvation triggers a significant loss of Neu2 activity and is paralleled by downregulation of Neu2 transcript levels); Rattus norvegicus [Fanzani 2008]
- leukocyte; Homo sapiens, Rattus norvegicus [Schauer 1989, Schauer 1984b, Sagawa 1990, Uchihara 2010]
- liver; Homo sapiens, Rattus norvegicus, Sus scrofa, Gallus gallus, Mus musculus, Oryzias latipes [Schauer 1989, Baricos 1986, Michalski 1986, Miyagi 1984, Michalski 1982, Meyer 1981, Ray 1977, Hiraiwa 1996, Kobayashi 2000, Nagaoka 1998, Wang 2004, Nagaoka 2003, Lukong 2001, Ha 2005, Shiozaki 2014]
- liver (significant expression of isoform Neu3a); Oreochromis niloticus [Chigwechokha 2014]
- liver (significant expression of isoform Neu3d); Oreochromis niloticus [Chigwechokha 2014]
- lung microvascular endothelial cell; Homo sapiens [Cross 2012]
- lymph node; Homo sapiens [Wang 2004]
- lymph node (low expression of Neu-2); Mus musculus [Wang 2004]
- macrophage; Mus musculus [Seyrantepe 2010]
- monocyte; Mus musculus [Wang 2004]
- monocyte (low expression of Neu-2 and Neu-3); Homo sapiens [Wang 2004]
- muscle; Oryzias latipes [Shiozaki 2014]
- mycelium (the organism is unable to use either sialic acid or colominic acid as a sole source of carbon); Aspergillus fumigatus [Warwas 2010]
- neuron (plasma membrane ganglioside sialidase asymmetrically accumulates at the tip of one neurite of the unpolarized rat neuron, inducing actin instability); Rattus norvegicus [da Silva 2005]
- neutrophil; Mus musculus [Wang 2004]
- neutrophil (low amount of Neu-1); Homo sapiens [Wang 2004]
- NG108-15 cell; Homo sapiens [Wang 2009b]
- ovary; Cricetulus griseus, Patiria pectinifera [Warner 1993, Burg 2001, Muething 2001, Iriyama 2000]
- oviduct; Rhinella arenarum [De Martinez 1973]
- PA-23 cell (rhabdomyosarcoma cell); Rattus norvegicus [Proshin 2008]
- placenta; Homo sapiens [Hiraiwa 1987, Hiraiwa 1988, Hiraiwa 1991, Nagaoka 2003]
- platelet; Rattus norvegicus [Sagawa 1990]
- pulmonary artery endothelial cell; Homo sapiens [Cross 2012]
- salivary gland; Triatoma infestans [Amino 1998]
- serum; Homo sapiens [Hata 2015]
- SH-SY5Y cell; Homo sapiens [Wang 2009b]
- SH-SY5Y cell (expressing human tyrosinase under the transcriptional control of the T-RExTM. The expression level of Neu4L is dramatically decreased prior to apoptosis. Neu4L and its substrate ganglioside GD3 may act as key molecules in the mitochondrial apoptotic pathway in neuronal cells); Homo sapiens [Hasegawa 2007]
- skeletal muscle (low amount of Neu-1); Mus musculus [Wang 2004]
- skeletal muscle (low expression of Neu-2); Homo sapiens [Wang 2004]
- skeletal muscle (poor expression); Homo sapiens [Ha 2005]
- smooth muscle (aortic smooth muscle); Homo sapiens [Hinek 2008]
- spermatozoon; Oryctolagus cuniculus [Srivastava 1977]
- spleen; Bos taurus, Homo sapiens [Schengrund 1979, Wang 2004]
- spleen (low expression of Neu-2); Mus musculus [Wang 2004]
- spleen (significant expression of isoform Neu3a); Oreochromis niloticus [Chigwechokha 2014]
- sputum; Homo sapiens [Ray 1977]
- T-cell (CD4+ T-cells,low expression of Neu-2); Homo sapiens [Wang 2004]
- T-cell (low expression of Neu-2); Mus musculus [Wang 2004]
- T-lymphocyte; Homo sapiens [Lukong 2001]
- T-lymphocyte (only lysosomal Neu1 and plasma membrane-associated Neu3 are detected in freshly isolated and activated human T lymphocytes. Activation of lymphocytes by exposure to anti-CD3 and anti-CD28 IgG results in a ninefold increase in Neu1-specific activity after growth of cells in culture for 5 days. The increase in Neu1 enzyme activity correlates with increased synthesis of Neu1-specific mRNA. Neu1 is present on the surface of freshly isolated and activated CD4 and CD8 T lymphocytes. Cell surface Neu1 is tightly associated with a subunit of protective protein/cathepsin A. Sialidase activity in activated T lymphocytes contributes to the hyposialylation of specific cell surface glycoconjugates and to the production of IFN-gamma); Homo sapiens [Nan 2007]
- T-lymphocyte (only lysosomal Neu1 and plasma membrane-associated Neu3 are detected in freshly isolated and activated human T lymphocytes. Activity of Neu3 changes minimally in activated lymphocytes. Sialidase activity in activated T lymphocytes contributes to the hyposialylation of specific cell surface glycoconjugates and to the production of IFN-gamma); Homo sapiens [Nan 2007]
- thymus; Mus musculus, Homo sapiens [Wang 2004]

Enzyme: EC 3.2.1.18: exo-alpha-sialidase.

References:
[Teufel 1989] Teufel, M.; Roggentin, P.; Schauer, R. Properties of sialidase isolated from Actinomyces viscosus DSM 43798 (1989), Biol. Chem. Hoppe-Seyler, 370, 435-443.
[Schauer 1989] Schauer, R.; Wember, M. Isolation and characterization of a sialidase from the starfish Asterias rubens (1989), Biol. Chem. Hoppe-Seyler, 370, 183-190.
[Lieser 1989] Lieser, M.; Harms, E.; Kern, H.; Bach, G.; Cantz, M. Ganglioside GM3 sialidase activity in fibroblasts of normal individuals and of patients with sialidosis and mucolipidosis IV (1989), Biochem. J., 260, 69-74.
[Harth 1987] Harth, G.; Haidaris, C.G.; So, M. Neuraminidase from Trypanosoma cruzi: Analysis of enhanced expression of the enzyme in infectious forms (1987), Proc. Natl. Acad. Sci. USA, 84, 8320-8324.
[Hiraiwa 1987] Hiraiwa, M.; Uda, Y.; Nishizawa, M.; Miyatake, T. Human placental sialidase: partial purification and characterization (1987), J. Biochem., 101, 1273-1279.
[Bouwstra 1987] Bouwstra, J.B.; Deyl, C.M.; Vliegenthart, J.F.G. Purification and kinetic properties of sialidase from Clostridium perfringens (1987), Biol. Chem. Hoppe-Seyler, 368, 269-275.
[Baricos 1986] Baricos, W.H.; Cortez-Schwartz, S.; Shah, S.V. Renal neuraminidase: characterization in normal rat kidney and measurement in experimentally induced nephrotic syndrome (1986), Biochem. J., 239, 705-710.
[Michalski 1986] Michalski, J.C.; Corfield, A.P.; Schauer, R. Properties of human liver lysosomal sialidase (1986), Biol. Chem. Hoppe-Seyler, 367, 715-722.
[Miyagi 1986] Miyagi, T.; Tsuiki, S. Purification and characterization of cytosolic sialidase from rat liver (1986), J. Biol. Chem., 260, 6710-6716.
[Hiraiwa 1988] Hiraiwa, M.; Uda, Y.; Nishizawa, M.; Uda, Y.; Nakajima, T.; Miyatake, T. Human placental sialidase: further purification and characterization (1988), J. Biochem., 103, 86-90.
[Miyagi 1984] Miyagi, T.; Tsuiki, S. Rat liver lysosomal sialidase: solubilization, substrate specificity and comparison with the cytosolic sialidase (1984), Eur. J. Biochem., 141, 75-81.
[Schauer 1984a] Schauer, R.; N๖hle, U. Sialidase (neuraminidase) (1984), Methods Enzym. Anal. , 3rd Ed. (Bergmeyer, H. U. , ed. ), 4, 195-208.
[Schauer 1984b] Schauer, R.; Wember, M.; Tschetsche, H. Isolation and characterization of an oligosaccharide- and glycoprotein-specific sialidase from human leucocytes (1984), Hoppe-Seyler's Z. Physiol. Chem., 365, 419-426.
[Michalski 1982] Michalski, J.C.; Corfield, A.P.; Schauer, R. Solubilization and affinity chromatography of a sialidase from human liver (1982), Hoppe-Seyler's Z. Physiol. Chem., 363, 1097-1102.
[Meyer 1981] Meyer, D.M.; Lemmonier, M.; Bourrillon, R. Human liver neuraminidase (1981), Biochem. Biophys. Res. Commun., 103, 1302-1309.
[Leprat 1980] Leprat, R.; Michel-Briand, Y. Extracellular neuraminidase production by a strain of Pseudomonas aeruginosa isolated from cystic fibrosis (1980), Ann. Microbiol., 131, 209-222.
[Wang 1977] Wang, P.; Schafer, D.; Hohm C.E.; Tanenbaum, S.W.; Flashner, M. Properties of Arthrobacter sialophilus neuraminidase (1977), Glycoconjugate Res., 2, 955-957.
[Schengrund 1979] Schengrund, C.L.; Repman, M.A.; Nelson, J.T. Distribution in spleen subcellular organelles of sialidase active towards natural sialoglycolipid and sialoglycoprotein substrates (1979), Biochim. Biophys. Acta, 568, 377-385.
[Thomas 1979] Thomas, G.H.; Reynolds, L.W.; Miller, C.S. Characterization of neuraminidase activity of cultured human fibroblasts (1979), Biochim. Biophys. Acta, 568, 39-48.
[Srivastava 1977] Srivastava, P.N.; Abou-Issa, H. Purification and properties of rabbit spermatozoal acrosomal neuraminidase (1977), Biochem. J., 161, 193-200.
[Ray 1977] Ray, P.K. Bacterial neuraminidase and altered immunological behavior of treated mammalian cells (1977), Adv. Appl. Microbiol., 21, 227-267.
[Tallman J.F.; Brady 1973] Tallman J.F.; Brady, R.O. The purification and properties of a mammalian neuraminidase (sialidase) (1973), Biochim. Biophys. Acta, 293, 434-443.
[Tuppy 1968] Tuppy, H.; Palese, P. Neuraminidase aus Schweinenieren (1968), Hoppe-Seyler's Z. Physiol. Chem., 349, 1169-1178.
[De Martinez 1973] De Martinez, N.R.; Olavarria, J.M. Metabolism of sialic acids in toad oviduct (1973), Biochim. Biophys. Acta, 320, 301-310.
[Waters 1994] Waters, P.J.; Corfield, A.P.; Eisenthal, R.; Pennok, C.A. Freeze-stable sialidase activity in human leucocytes: substrate specificity, inhibitor susceptibility, detergent requirements and subcellular localization (1994), Biochem. J., 301, 777-784.
[Chen 1994] Chen, X.G.; Nagai, T.; Yamada, H. Sialidase in rabbit blood (1994), Eur. J. Biochem., 221, 655-664.
[Hiraiwa 1996] Hiraiwa, M.; Saitoh, M.; Uda, Y.; Azuma, N.; Martin, B.M.; Kishimoto, Y.; O'Brien, J.S. A sialidase complex from chicken liver: characterization of a multienzyme complex with beta-galactosidase and carboxypeptidase (1996), Comp. Biochem. Physiol. B, 4, 541-546.
[Amino 1998] Amino, R.; Porto, R.M.; Chammas, R.; Egami, M.I.; Schenkman, S. Identification and characterization of a sialidase released by the salivary gland of the hematophagous insect Triatoma infestans (1998), J. Biol. Chem., 273, 24575-24582.
[Miyagi 1999] Miyagi, T.; Wada, T.; Iwamatsu, A.; Hata, K.; Yoshikawa, Y.; Tokuyama, S.; Sawada, M. Molecular cloning and characterization of a plasma membrane-associated sialidase specific for gangliosides (1999), J. Biol. Chem., 274, 5004-5011.
[Sagawa 1990] Sagawa, J.; Miyagi, T.; Tsuiki, S. Characterization of the major sialidases of various types of rat blood cells: their comparison with rat liver sialidases (1990), J. Biochem., 107, 452-456.
[Grobe 1998] Grobe, K.; Sartori, B.; Traving, C.; Schauer, R.; Roggentin, P. Enzymatic and molecular properties of the Clostridium tertium sialidase (1998), J. Biochem., 124, 1101-1110.
[Roggentin 1995] Roggentin, P.; Kleineidam, R.G.; Schauer, R. Diversity in the properties of two sialidase isoenzymes produced by Clostridium perfringens spp. (1995), Biol. Chem. Hoppe-Seyler, 376, 569-575.
[Hata 1998] Hata, K.; Wada, T.; Hasegawa, A.; Kiso, M.; Miyagi, T. Purification and characterization of a membrane-associated ganglioside sialidase from bovine brain (1998), J. Biochem., 123, 899-905.
[Kobayashi 2000] Kobayashi, T.; Ito, M.; Ikeda, K.; Tannaka, K.; Saito, M. Purification and characterization of a membrane-bound sialidase from pig liver (2000), J. Biochem., 127, 569-575.
[Hiraiwa 1991] Hiraiwa, M.; Uda, Y.; Tsuji, S.; Miyatake, T.; Martin, B.M.; Tayama, M.; O. Brien, J.S.; Kishimoto, Y. Human placental sialidase complex: characterization of the 60 kda protein that cross-reacts with anti-saposin antibodies (1991), Biochem. Biophys. Res. Commun., 177, 1211-1216.
[Martinez-Zorzano 1996] Martinez-Zorzano, V.S.; Feijoo, C.; de la Cadena, M.P.; Butron, M.; Fernandez-Briera, A.; Rodriguez-Berrocal, F.J. Human colon sialidase: characterization and activity levels in normal mucosa and colonic adenocarcinoma (1996), Enzyme Protein, 48, 282-290.
[Nagaoka 1998] Nagaoka, M.; Saitoh, M.; Shiraishi, T.; Nagaoka, H.; Iriyama, N.; Furuhata, K.; Uda, Y. Purification and characterization of sialidase from porcine liver (1998), Biol. Pharm. Bull., 21, 682-687.
[Miyagi 1993] Miyagi, T.; Hata, K.; Hasegawa, A.; Aoyagi, T. Differential effect of various inhibitors on four types of rat sialidase (1993), Glycoconj. J., 10, 45-49.
[Warner 1993] Warner, T.G.; Chang, J.; Ferrari, J.; Harris, R.; McNerney, T.; Bennett, G.; Burnier, J.; Sliwkowski, M.B. Isolation and properties of a soluble sialidase from the culture fluid of chinese hamster ovary cells (1993), Glycobiology, 3, 455-463.
[Heuermann 1991] Heuermann, D.; Roggentin, P.; Kleineidam, R.G.; Schauer, R. Purification and characterization of a sialidase from Clostridium chauvoei NC08596 (1991), Glycoconj. J., 8, 95-101.
[Katinger 2004a] Katinger, D.; Romanova, J.; Ferko, B.; Fekete, H.; Egorov, A. Effect of a single mutation in neuraminidase on the properties of Influenza B virus isolates (2004), Arch. Virol., 149, 173-181.
[Inoue 2001] Inoue, S.; Lin, S.L.; Inoue, Y.; Groves, D.R.; Thomson, R.J.; von Itzstein, M.; Pavlova, N.V.; Li, S.C.; Li, Y.T. A unique sialidase that cleaves the Neu5Gcalpha2->5-OglycolylNeu5Gc linkage: comparison of its specificity with that of three microbial sialidases toward four sialic acid dimers (2001), Biochem. Biophys. Res. Commun., 280, 104-109.
[Wang 2004] Wang, P.; Zhang, J.; Bian, H.; Wu, P.; Kuvelkar, R.; Kung, T.T.; Crawley, Y.; Egan, R.W.; Billah, M.M. Induction of lysosomal and plasma membrane-bound sialidases in human T-cells via T-cell receptor (2004), Biochem. J., 380, 425-433.
[Nagaoka 2003] Nagaoka, M.; Shiraishi, T.; Furuhata, K.; Uda, Y. Effects of inorganic anions on the activation of acid sialidases (2003), Biol. Pharm. Bull., 26, 295-298.
[Burg 2001] Burg, M.; Muthing, J. Characterization of cytosolic sialidase from Chinese hamster ovary cells: part I: cloning and expression of soluble sialidase in Escherichia coli (2001), Carbohydr. Res., 330, 335-346.
[Muething 2001] Muething, J.; Burg, M. Characterization of cytosolic sialidase from Chinese hamster ovary cells: part II. Substrate specificity for gangliosides (2001), Carbohydr. Res., 330, 347-356.
[Iriyama 2000] Iriyama, N.; Takeuchi, N.; Shiraishi, T.; Izumi, K.; Sawada, M.T.; Takahashi, N.; Furuhata, K.; Ogura, H.; Uda, Y. Enzymatic properties of sialidase from the ovary of the starfish, Asterina pectinifera (2000), Comp. Biochem. Physiol. B, 126, 561-569.
[Abrashev 2000] Abrashev, I.; Dulguerova, G. Neuraminidases (sialidases) from bacterial origin (2000), Exp. Pathol. Parasitol., 4, 35-40.
[Lukong 2001] Lukong, K.E.; Seyrantepe, V.; Landry, K.; Trudel, S.; Ahmad, A.; Gahl, W.A.; Lefrancois, S.; Morales, C.R.; Pshezhetsky, A.V. Intracellular distribution of lysosomal sialidase is controlled by the internalization signal in its cytoplasmic tail (2001), J. Biol. Chem., 276, 46172-46181.
[Papini 2004] Papini, N.; Anastasia, L.; Tringali, C.; Croci, G.; Bresciani, R.; Yamaguchi, K.; Miyagi, T.; Preti, A.; Prinetti, A.; Prioni, S.; Sonnino, S.; Tettamanti, G.; Venerando, B.; Monti, E. The plasma membrane-associated sialidase MmNEU3 modifies the ganglioside pattern of adjacent cells supporting its involvement in cell-to-cell interactions (2004), J. Biol. Chem., 279, 16989-16995.
[Ferreira 2004] Ferreira, L.; Munoz-Barroso, I.; Marcos, F.; Shnyrov, V.L.; Villar, E. Sialidase, receptor-binding and fusion-promotion activities of Newcastle disease virus haemagglutinin-neuraminidase glycoprotein: a mutational and kinetic study (2004), J. Gen. Virol., 85, 1981-1988.
[Nok 2003b] Nok, A.J.; Nzelibe, H.C.; Yako, S.K. Trypanosoma evansi sialidase: surface localization, properties and hydrolysis of ghost red blood cells and brain cells-implications in trypanosomiasis (2003), Z. Naturforsch. C, 58, 594-601.
[Buratai 2006] Buratai, L.B.; Nok, A.J.; Ibrahim, S.; Umar, I.A.; Esievo, K.A. Characterization of sialidase from bloodstream forms of Trypanosoma vivax (2006), Cell Biochem. Funct., 24, 71-77.
[Tringali 2004] Tringali, C.; Papini, N.; Fusi, P.; Croci, G.; Borsani, G.; Preti, A.; Tortora, P.; Tettamanti, G.; Venerando, B.; Monti, E. Properties of recombinant human cytosolic sialidase HsNEU2: The enzyme hydrolyzes monomerically dispersed GM1 ganglioside molecules (2004), J. Biol. Chem., 279, 3169-3179.
[Chavas 2005] Chavas, L.M.; Tringali, C.; Fusi, P.; Venerando, B.; Tettamanti, G.; Kato, R.; Monti, E.; Wakatsuki, S. Crystal structure of the human cytosolic sialidase Neu2. Evidence for the dynamic nature of substrate recognition (2005), J. Biol. Chem., 280, 469-475.
[Ha 2005] Ha, K.; Cho, S.; Kang, S.; Kim, Y.; Kim, J.; Kim, C. Cloning of human liver cytosolic sialidase from genomic DNA using splicing by overlap extension and its characterization (2005), J. Microbiol. Biotechnol., 15, 722-727.
[Ha 2004] Ha, K.T.; Lee, Y.C.; Cho, S.H.; Kim, J.K.; Kim, C.H. Molecular characterization of membrane type and ganglioside-specific sialidase (Neu3) expressed in E. coli (2004), Mol. Cell, 17, 267-273.
[da Silva 2005] da Silva, J.S.; Hasegawa, T.; Miyagi, T.; Dotti, C.G.; Abad-Rodriguez, J. Asymmetric membrane ganglioside sialidase activity specifies axonal fate (2005), Nat. Neurosci., 8, 606-615.
[Yamaguchi 2006] Yamaguchi, K.; Hata, K.; Wada, T.; Moriya, S.; Miyagi, T. Epidermal growth factor-induced mobilization of a ganglioside-specific sialidase (NEU3) to membrane ruffles (2006), Biochem. Biophys. Res. Commun., 346, 484-490.
[Magesh 2008] Magesh, S.; Moriya, S.; Suzuki, T.; Miyagi, T.; Ishida, H.; Kiso, M. Design, synthesis, and biological evaluation of human sialidase inhibitors. Part 1: selective inhibitors of lysosomal sialidase (NEU1) (2008), Bioorg. Med. Chem. Lett., 18, 532-537.
[Aksenov 2007] Aksenov, D.V.; Kaplun, V.V.; Tertov, V.V.; Sobenin, I.A.; Orekhov, A.N. Effect of plant extracts on trans-sialidase activity in human blood plasma (2007), Bull. Exp. Biol. Med., 143, 46-50.
[Hasegawa 2007] Hasegawa, T.; Sugeno, N.; Takeda, A.; Matsuzaki-Kobayashi, M.; Kikuchi, A.; Furukawa, K.; Miyagi, T.; Itoyama, Y. Role of Neu4L sialidase and its substrate ganglioside GD3 in neuronal apoptosis induced by catechol metabolites (2007), FEBS Lett., 581, 406-412.
[Nan 2007] Nan, X.; Carubelli, I.; Stamatos, N.M. Sialidase expression in activated human T lymphocytes influences production of IFN-gamma (2007), J. Leukoc. Biol., 81, 284-296.
[Magesh 2006] Magesh, S.; Suzuki, T.; Miyagi, T.; Ishida, H.; Kiso, M. Homology modeling of human sialidase enzymes NEU1, NEU3 and NEU4 based on the crystal structure of NEU2: hints for the design of selective NEU3 inhibitors (2006), J. Mol. Graph. Model., 25, 196-207.
[Yoshizumi 2007] Yoshizumi, S.; Suzuki, S.; Hirai, M.; Hinokio, Y.; Yamada, T.; Yamada, T.; Tsunoda, U.; Aburatani, H.; Yamaguchi, K.; Miyagi, T.; Oka, Y. Increased hepatic expression of ganglioside-specific sialidase, NEU3, improves insulin sensitivity and glucose tolerance in mice (2007), Metab. Clin. Exp., 56, 420-429.
[Hinek 2008] Hinek, A.; Bodnaruk, T.D.; Bunda, S.; Wang, Y.; Liu, K. Neuraminidase-1, a subunit of the cell surface elastin receptor, desialylates and functionally inactivates adjacent receptors interacting with the mitogenic growth factors PDGF-BB and IGF-2 (2008), Am. J. Pathol., 173, 1042-1056.
[Fanzani 2008] Fanzani, A.; Giuliani, R.; Colombo, F.; Rossi, S.; Stoppani, E.; Martinet, W.; Preti, A.; Marchesini, S. The enzymatic activity of sialidase Neu2 is inversely regulated during in vitro myoblast hypertrophy and atrophy (2008), Biochem. Biophys. Res. Commun., 370, 376-381.
[Kuroiwa 2009] Kuroiwa, A.; Hisatsune, A.; Isohama, Y.; Katsuki, H. Bacterial neuraminidase increases IL-8 production in lung epithelial cells via NF-kappaB-dependent pathway (2009), Biochem. Biophys. Res. Commun., 379, 754-759.
[Jin 2008] Jin, U.H.; Ha, K.T.; Kim, K.W.; Chang, Y.C.; Lee, Y.C.; Ko, J.H.; Kim, C.H. Membrane type sialidase inhibits the megakaryocytic differentiation of human leukemia K562 cells (2008), Biochim. Biophys. Acta, 1780, 757-763.
[Proshin 2008] Proshin, S.N.; Kaminskaya, E.V.; Lebedev, A.A.; Shabanov, P.D. Cells of rhabdomyosarcoma PA-23 tumor clones with high and low metastatic potential differ by activity of lysosomal sialidase (2008), Bull. Exp. Biol. Med., 145, 355-357.
[Piagnerelli 2009] Piagnerelli, M.; Boudjeltia, K.Z.; Rapotec, A.; Richard, T.; Brohee, D.; Babar, S.; Bouckaert, V.; Simon, A.C.; Toko, J.P.; Walravens, T.; Vincent, J.L.; Vanhaeverbeek, M. Neuraminidase alters red blood cells in sepsis (2009), Crit. Care Med., 37, 1244-1250.
[Anastasia 2008] Anastasia, L.; Papini, N.; Colazzo, F.; Palazzolo, G.; Tringali, C.; Dileo, L.; Piccoli, M.; Conforti, E.; Sitzia, C.; Monti, E.; Sampaolesi, M.; Tettamanti, G.; Venerando, B. NEU3 sialidase strictly modulates GM3 levels in skeletal myoblasts C2C12 thus favoring their differentiation and protecting them from apoptosis (2008), J. Biol. Chem., 283, 36265-36271.
[Gadhoum 2008] Gadhoum, S.Z.; Sackstein, R. CD15 expression in human myeloid cell differentiation is regulated by sialidase activity (2008), Nat. Chem. Biol., 4, 751-757.
[Uchihara 2010] Uchihara, T.; Ohashi, K.; Kitagawa, M.; Kurata, M.; Nakamura, A.; Hirokawa, K.; Kasuga, T.; Kobayashi, T. Sialidosis type I carrying V217M/G243R mutations in lysosomal sialidase: an autopsy study demonstrating terminal sialic acid in lysosomal lamellar inclusions and cerebellar dysplasia (2010), Acta Neuropathol., 119, 135-145.
[Magesh 2009] Magesh, S.; Savita, V.; Moriya, S.; Suzuki, T.; Miyagi, T.; Ishida, H.; Kiso, M. Human sialidase inhibitors: design, synthesis, and biological evaluation of 4-acetamido-5-acylamido-2-fluoro benzoic acids (2009), Bioorg. Med. Chem., 17, 4595-4603.
[Bigi 2010] Bigi, A.; Morosi, L.; Pozzi, C.; Forcella, M.; Tettamanti, G.; Venerando, B.; Monti, E.; Fusi, P. Human sialidase NEU4 long and short are extrinsic proteins bound to outer mitochondrial membrane and the endoplasmic reticulum, respectively (2010), Glycobiology, 20, 148-157.
[Kim 2010] Kim, S.; Oh, D.B.; Kwon, O.; Kang, H.A. Identification and functional characterization of the NanH extracellular sialidase from Corynebacterium diphtheriae (2010), J. Biochem., 147, 523-533.
[Bonten 2009] Bonten, E.J.; Campos, Y.; Zaitsev, V.; Nourse, A.; Waddell, B.; Lewis, W.; Taylor, G.; dAzzo, A. Heterodimerization of the sialidase NEU1 with the chaperone protective protein/cathepsin A prevents its premature oligomerization (2009), J. Biol. Chem., 284, 28430-28441.
[Seyrantepe 2010] Seyrantepe, V.; Iannello, A.; Liang, F.; Kanshin, E.; Jayanth, P.; Samarani, S.; Szewczuk, M.R.; Ahmad, A.; Pshezhetsky, A.V. Regulation of phagocytosis in macrophages by neuraminidase 1 (2010), J. Biol. Chem., 285, 206-215.
[Wang 2009b] Wang, J.; Wu, G.; Miyagi, T.; Lu, Z.H.; Ledeen, R.W. Sialidase occurs in both membranes of the nuclear envelope and hydrolyzes endogenous GD1a (2009), J. Neurochem., 111, 547-554.
[Sandbhor 2011] Sandbhor, M.S.; Soya, N.; Albohy, A.; Zheng, R.B.; Cartmell, J.; Bundle, D.R.; Klassen, J.S.; Cairo, C.W. Substrate recognition of the membrane-associated sialidase NEU3 requires a hydrophobic aglycone (2011), Biochemistry, 50, 6753-6762.
[Albohy 2010] Albohy, A.; Li, M.D.; Zheng, R.B.; Zou, C.; Cairo, C.W. Insight into substrate recognition and catalysis by the human neuraminidase 3 (NEU3) through molecular modeling and site-directed mutagenesis (2010), Glycobiology, 20, 1127-1138.
[Warwas 2010] Warwas, M.L.; Yeung, J.H.; Indurugalla, D.; Mooers, A.O.; Bennet, A.J.; Moore, M.M. Cloning and characterization of a sialidase from the filamentous fungus, Aspergillus fumigatus (2010), Glycoconj. J., 27, 533-548.
[Li 2011a] Li, Y.; Cao, H.; Yu, H.; Chen, Y.; Lau, K.; Qu, J.; Thon, V.; Sugiarto, G.; Chen, X. Identifying selective inhibitors against the human cytosolic sialidase NEU2 by substrate specificity studies (2011), Mol. Biosyst., 7, 1060-1072.
[Engibarov 2015] Engibarov, S.; Eneva, R.; Abrashev, I. Neuraminidase (sialidase) from Aeromonas sp. strain 40/02 - isolation and partial purification (2015), Ann. Microbiol., 65, 1515–1523.
[Shiozaki 2014] Shiozaki, K.; Ryuzono, S.; Matsushita, N.; Ikeda, A.; Takeshita, K.; Chigwechokha, P.K.; Komatsu, M.; Miyagi, T. Molecular cloning and biochemical characterization of medaka (Oryzias latipes) lysosomal neu4 sialidase (2014), Fish Physiol. Biochem., 40, 1461-1472.
[Chigwechokha 2014] Chigwechokha, P.K.; Komatsu, M.; Itakura, T.; Shiozaki, K. Nile Tilapia Neu3 sialidases: molecular cloning, functional characterization and expression in Oreochromis niloticus (2014), Gene, 552, 155-164.
[Bigi 2013] Bigi, A.; Tringali, C.; Forcella, M.; Mozzi, A.; Venerando, B.; Monti, E.; Fusi, P. A proline-rich loop mediates specific functions of human sialidase NEU4 in SK-N-BE neuronal differentiation (2013), Glycobiology, 23, 1499-1509.
[Albohy 2015] Albohy, A.; Richards, M.R.; Cairo, C.W. Mapping substrate interactions of the human membrane-associated neuraminidase, NEU3, using STD NMR (2015), Glycobiology, 25, 284-293.
[Cross 2012] Cross, A.S.; Hyun, S.W.; Miranda-Ribera, A.; Feng, C.; Liu, A.; Nguyen, C.; Zhang, L.; Luzina, I.G.; Atamas, S.P.; Twaddell, W.S.; Guang, W.; Lillehoj, E.P.; Puche, A.C.; Huang, W.; Wang, L.X.; Passaniti, A.; Goldblum, S.E. NEU1 and NEU3 sialidase activity expressed in human lung microvascular endothelia: NEU1 restrains endothelial cell migration, whereas NEU3 does not (2012), J. Biol. Chem., 287, 15966-15980.
[Kurniyati 2013] Kurniyati, K.; Zhang, W.; Zhang, K.; Li, C. A surface-exposed neuraminidase affects complement resistance and virulence of the oral spirochaete Treponema denticola (2013), Mol. Microbiol., 89, 842-856.
[Khedri 2012] Khedri, Z.; Li, Y.; Cao, H.; Qu, J.; Yu, H.; Muthana, M.M.; Chen, X. Synthesis of selective inhibitors against V. cholerae sialidase and human cytosolic sialidase NEU2 (2012), Org. Biomol. Chem., 10, 6112-6120.
[Bonardi 2014a] Bonardi, D.; Ravasio, V.; Borsani, G.; dAzzo, A.; Bresciani, R.; Monti, E.; Giacopuzzi, E. In silico identification of new putative pathogenic variants in the NEU1 sialidase gene affecting enzyme function and subcellular localization (2014), PLoS ONE, 9, e104229.
[Bonardi 2014b] Bonardi, D.; Papini, N.; Pasini, M.; Dileo, L.; Orizio, F.; Monti, E.; Caimi, L.; Venerando, B.; Bresciani, R. Sialidase NEU3 dynamically associates to different membrane domains specifically modifying their ganglioside pattern and triggering Akt phosphorylation (2014), PLoS ONE, 9, e99405.
[Mozzi 2012] Mozzi, A.; Mazzacuva, P.; Zampella, G.; Forcella, M.E.; Fusi, P.A.; Monti, E. Molecular insight into substrate recognition by human cytosolic sialidase NEU2 (2012), Proteins, 80, 1123-1132.
[Hunter 2018] Hunter, C.D.; Khanna, N.; Richards, M.R.; Rezaei Darestani, R.; Zou, C.; Klassen, J.S.; Cairo, C.W. Human neuraminidase isoenzymes show variable activities for 9-O-acetyl-sialoside substrates (2018), ACS Chem. Biol., 13, 922-932 .
[Paolini 2017] Paolini, L.; Orizio, F.; Busatto, S.; Radeghieri, A.; Bresciani, R.; Bergese, P.; Monti, E. Exosomes secreted by hela cells shuttle on their surface the plasma membrane-associated sialidase NEU3 (2017), Biochemistry, 56, 6401-6408 .
[Ashida 2018] Ashida, H.; Tanigawa, K.; Kiyohara, M.; Katoh, T.; Katayama, T.; Yamamoto, K. Bifunctional properties and characterization of a novel sialidase with esterase activity from Bifidobacterium bifidum (2018), Biosci. Biotechnol. Biochem., 82, 2030-2039 .
[Hata 2015] Hata, K.; Tochigi, T.; Sato, I.; Kawamura, S.; Shiozaki, K.; Wada, T.; Takahashi, K.; Moriya, S.; Yamaguchi, K.; Hosono, M.; Miyagi, T. Increased sialidase activity in serum of cancer patients Identification of sialidase and inhibitor activities in human serum (2015), Cancer Sci., 106, 383-389 .
[Minami 2018] Minami, A.; Ishii, A.; Shimba, S.; Kano, T.; Fujioka, E.; Sai, S.; Oshio, N.; Ishibashi, S.; Takahashi, T.; Kurebayashi, Y.; Kanazawa, H.; Yuki, N.; Otsubo, T.; Ikeda, K.; Suzuki, T. Down-regulation of glutamate release from hippocampal neurons by sialidase (2018), J. Biochem., 163, 273-280 .
[Cuevas-Romero 2016] Cuevas-Romero, J.S.; Rivera-Benitez, J.F.; Hernandez-Baumgarten, E.; Hernandez-Jauregui, P.; Vega, M.; Blomstroem, A.L.; Berg, M.; Baule, C. Cloning, expression and characterization of potential immunogenic recombinant hemagglutinin-neuraminidase protein of Porcine rubulavirus (2016), Protein Expr. Purif., 128, 1-7 .